glutamate-tRNA ligase (EC 6.1.1.17): catalytic mechanism

Glutamyl tRNA synthase is able to catalyse the attachment of the amino acid glutamate to its corresponding tRNA molecule, utilising ATP in the process. It is a member of the class I tRNA synthases, and among this group is one of the three known to be unable to catalyse the activation of the amino acid by reaction with ATP unless the tRNA that the amino acid is subsequently transferred to is also present. The enzyme described here, from Thermus thermophilus, displays homology with the other class I tRNA synthases, such as Glutamine tRNA synthase, and is assumed to share a common evolutionary origin with these enzymes, as well as a conserved mechanism by which the reaction occurs.
Reference protein: Glutamate--tRNA ligase, gltX (P27000) of Thermus thermophilus (strain ATCC 27634 / DSM 579 / HB8)
Reaction: L-glutamate(1-) (CHEBI:29985) + ATP(4-) (CHEBI:30616) + AMP 3'-end(1-) residue (CHEBI:78442) => 3'-(L-glutamate)adenylyl(1-) group (CHEBI:78520) + adenosine 5'-monophosphate(2-) (CHEBI:456215) + diphosphate(3-) (CHEBI:33019)

Catalytic residues:
- Lys246 (Lys246 in PDB 1j09 chain A, CATH 1.10.1160.10): attractive charge-charge interaction, electrostatic stabiliser, hydrogen bond donor, increase nucleophilicity

Mechanism proposal 1 (rating 3 of 3): The reaction occurs in two steps, the first reaction of which only occurs in the presence of the bound cognate tRNA molecule. First, in-line nucleophilic attack from the alpha carboxylate oxygen from glutamate on the alpha phosphate of ATP forms glutamylAMP and releases PPi. In this reaction a pentavalent phosphate transition state is formed which is stabilised by the positive charges surrounding the alpha phosphate of ATP, in other words Lys 246 and the Mg2+ ion at the active site. This activates the amino acid by providing it with a good leaving group, so nucleophilic attack from the free 3'OH of the tRNA ribose molecule can occur on the carboxylate, again forming a pentavalent phosphate transition state stabilised by Lys 246 and Mg2+, with the pyrophosphate acting as a base to remove the proton from the 3'OH.
Step 1. The alpha carboxylate group of L-glutamate attacks the alpha phosphate of ATP, forming an activated intermediate and releasing pyrophosphate.
Step 2. The alpha phosphate group of the activated adduct deprotonates the 3'OH of tRNA-Glu, activating the hydroxyl towards attack at the phospho-carbonyl. An anionic tetrahedral intermediate is formed.
Step 3. The anionic intermediate collapses, eliminating AMP and Glu-tRNA.
Chemical components: bimolecular nucleophilic addition, elimination (not covered by the Ingold mechanisms), overall product formed, bimolecular nucleophilic substitution, native state of enzyme regenerated, intermediate collapse, overall reactant used, intermediate formation, proton transfer
References: Structural basis for transfer RNA aminoacylation by Escherichia coli glutaminyl-tRNA synthetase (PMID:8364025); The catalytic mechanism of glutamyl-tRNA synthetase of Escherichia coli. Evidence for a two-step aminoacylation pathway, and study of the reactivity of the intermediate complex. (PMID:6280993); ATP binding by glutamyl-tRNA synthetase is switched to the productive mode by tRNA binding (PMID:12554668)
